KCNA3 (potassium voltage-gated channel subfamily A member 3)
Homo sapiens, PhosphoSitePlus regulatory sites

Protein type: Channel, potassium; Membrane protein, integral; Membrane protein, multi-pass
UniProt: P22001

Modified sites with a known effect (7):
- Y161 phosphorylation: PSFDAILyYYQSGGR | domain BTB_2 | function: activity, inhibited | PMID 19166614
- Y162 phosphorylation: SFDAILYyYQSGGRI | domain BTB_2 | function: activity, inhibited | PMID 19166614
- Y163 phosphorylation: FDAILYYyQSGGRIR | domain BTB_2 | function: activity, inhibited | PMID 19166614
- Y187 phosphorylation: FSEEIRFyQLGEEAM | domain BTB_2 | function: activity, induced | PMID 11812778
- Y499 phosphorylation: EGEEQSQyMHVGSCQ | function: activity, induced; activity, inhibited | process: cell growth, induced | PMID 11812778; 19166614; 26655221
- S511 phosphorylation: SCQHLSSsAEELRKA | process: cell growth, induced | PMID 26655221
- Y529 phosphorylation: STLSKSEyMVIEEGG | process: cell growth, induced | PMID 26655221
